SynGO synapse annotation of Tanc2
Organism: Rattus norvegicus
Type: Gene Ontology causal activity model
Rationale: Figure 6, S4: immunofluorescence imaging of overexpressed TANC2 in hippocampal neurons showed enrichment in dendritic spines and strong co-localization with PSD marker proteins PSD95 (DLG4) and Homer. Analysis of the truncated isoforms revealed that the C-terminal part of TANC2 (1501-1900), which includes the PDZ binding domain, is responsible for the synaptic localization (Figure S4A). Further, TANC2 pulldowns suggested interaction with various PSD proteins.. Experimental description: M&M: "Female pregnant Wister rats were obtained from Janvier Laboratories. Hippocampal neurons were obtained from embryos of both genders at the embryonic day 18 (E18) stage of development."

Annotated activities:
1. activity of Tanc2 [cell-based assay, confocal microscopy, direct assay, over expression analysis: PMID 30021165]
   occurs in: postsynaptic density (part of glutamatergic synapse (part of hippocampal formation)) [PMID 30021165]

Gene products: Tanc2